EC 2.4.1.B85: apigenin 4'-O-glucoside 7-O-glucosyltransferase (BRENDA)
Reaction: UDP-alpha-D-glucose + apigenin 4'-O-beta-D-glucoside = UDP + apigenin 4',7-O-beta-D-diglucoside
Class: Transferases > Glycosyltransferases > Hexosyltransferases
Synonyms: F4'G7GT, YjiC
KEGG pathways: Flavone and flavonol biosynthesis
MetaCyc pathways: apigenin glycosides biosynthesis; luteolin glycosides biosynthesis